Reaction: L-Tryptophan + Fe3+ + Heme + Tryptophan 2,3-dioxygenase <-> Enzyme-ferric Fe(III) heme-Tryptophan complex (SABIO-RK)

Homo sapiens: tryptophan 2,3-dioxygenase (EC 1.13.11.11), TDO2 (P48775). Source: A kinetic, spectroscopic, and redox study of human tryptophan 2,3-dioxygenase (PMID 18370401).
  Fe3+ + Tryptophan 2,3-dioxygenase + L-Tryptophan + Heme => Enzyme-ferric Fe(III) heme-Tryptophan complex; tissue liver